MIBiG BGC0000876: neopolyoxin C

Organism: Streptomyces tendae (NCBI taxon 1932)
Biosynthetic class: other
Locus: AJ250581.1
Annotation: completeness unknown, quality questionable.

Compounds
neopolyoxin C: C20H25N5O10, 495.1601 Da; SMILES [H][C@@](N)(C(=O)N[C@]([H])(C(O)=O)[C@@]1([H])O[C@H]([C@H](O)[C@@H]1O)N1C=CC(=O)NC1=O)[C@]([H])(C)[C@]([H])(O)C1=NC=C(O)C=C1; bioactivity: antifungal, insecticidal; database ids npatlas:NPA015863

Genes, in cluster order
nikP1 (CAC11137.1; 677 aa, + strand): NikP1 protein. predicted role: biosynthetic; domain order AMP-binding - PCP
nikP2 (CAC11138.1; 273 aa, + strand): NikP2 protein. predicted role: biosynthetic, additional; domain order Thioesterase
nikQ (CAC11139.1; 396 aa, + strand): NikQ protein. predicted role: biosynthetic, additional; domains p450
nikR (CAC11140.1; 226 aa, + strand): NikR protein
nikS (CAC11141.1; 424 aa, + strand): NikS protein. predicted role: biosynthetic, additional; domains ATP-grasp, ATP-grasp_3
nikT (CAC11142.1; 440 aa, + strand): NikT protein. predicted role: biosynthetic, additional; domain order PP-binding - Aminotran_1_2
nikU (CAC11143.1; 155 aa, + strand): NikU protein
nikV (CAC11144.1; 423 aa, + strand): NikV protein

References: PMID 10712601, PMID 11212921